Type: protein
Organism: Homo sapiens

Curated causal relations that act on it:
ADORA2A (Adenosine receptor A2a) up-regulates the activity of [this protein] by binding.
  Evidence (PMID 31160049; Homo sapiens, HEK-293A cell; GPCR-Ga dataset): Here we systematically quantified ligand-induced interactions between 148 GPCRs and all 11 unique G alpha subunit C-termini. For each receptor, we probed chimeric G alpha subunit activation via a transforming growth factor-alpha (TGF alpha) shedding response in HEK293 cells lacking endogenous Gq/11- and G12/13- signaling.   We defined positive coupling if any member of the subfamily scored LogRAi ≥ -1 and negative coupling if all of the members scored LogRAi < -1 (Figure 3A-B). ROC analysis gives AUC = 0.78 (Figure S4A) when considering high-confidence known coupling data and suggested a threshold of LogRAi ≥ -1.0 for defining true couplings.   The score associated to this interaction has a LogRAi ≥ -1.0.

ADORA2B (Adenosine receptor A2b) up-regulates the activity of [this protein] by binding.
  Evidence (PMID 31160049; Homo sapiens, HEK-293A cell; GPCR-Ga dataset): Here we systematically quantified ligand-induced interactions between 148 GPCRs and all 11 unique G alpha subunit C-termini. For each receptor, we probed chimeric G alpha subunit activation via a transforming growth factor-alpha (TGF alpha) shedding response in HEK293 cells lacking endogenous Gq/11- and G12/13- signaling.   We defined positive coupling if any member of the subfamily scored LogRAi ≥ -1 and negative coupling if all of the members scored LogRAi < -1 (Figure 3A-B). ROC analysis gives AUC = 0.78 (Figure S4A) when considering high-confidence known coupling data and suggested a threshold of LogRAi ≥ -1.0 for defining true couplings.   The score associated to this interaction has a LogRAi ≥ -1.0.

ADRA1A (Alpha-1A adrenergic receptor) up-regulates the activity of [this protein] by binding.
  Evidence (PMID 35302493; Homo sapiens, HEK-293A cell; Subtype(s): G14; Source: Bouvier; Cell line: HEK293T (Bouvier); % of 1' G protein subtype (GproteinDb merged): 85%): This study describes the development and validation of a genetically encoded ebBRET-based biosensor platform allowing live-cell mapping of GPCR-G protein coupling preferences covering 12 heterotrimeric G proteins. Profiling of 100 therapeutically relevant human GPCRs resulted in 1500 pathway-specific concentration-response curves and revealed a great diversity of coupling profiles ranging from exquisite selectivity to broad promiscuity.In our dataset, which is the first using unmodified GPCRs and Gα proteins (except for Gs), 29% of the receptors coupled to only one family, whereas others displayed more promiscuity by coupling to 2, 3, or 4 families (36%, 25%, and 10%, respectively).
  Evidence (PMID 31160049; Homo sapiens, HEK-293A cell; GPCR-Ga dataset): Here we systematically quantified ligand-induced interactions between 148 GPCRs and all 11 unique G alpha subunit C-termini. For each receptor, we probed chimeric G alpha subunit activation via a transforming growth factor-alpha (TGF alpha) shedding response in HEK293 cells lacking endogenous Gq/11- and G12/13- signaling.   We defined positive coupling if any member of the subfamily scored LogRAi ≥ -1 and negative coupling if all of the members scored LogRAi < -1 (Figure 3A-B). ROC analysis gives AUC = 0.78 (Figure S4A) when considering high-confidence known coupling data and suggested a threshold of LogRAi ≥ -1.0 for defining true couplings.   The score associated to this interaction has a LogRAi ≥ -1.0.

ADRA1B (Alpha-1B adrenergic receptor) up-regulates the activity of [this protein] by binding.
  Evidence (PMID 31160049; Homo sapiens, HEK-293A cell; GPCR-Ga dataset): Here we systematically quantified ligand-induced interactions between 148 GPCRs and all 11 unique G alpha subunit C-termini. For each receptor, we probed chimeric G alpha subunit activation via a transforming growth factor-alpha (TGF alpha) shedding response in HEK293 cells lacking endogenous Gq/11- and G12/13- signaling.   We defined positive coupling if any member of the subfamily scored LogRAi ≥ -1 and negative coupling if all of the members scored LogRAi < -1 (Figure 3A-B). ROC analysis gives AUC = 0.78 (Figure S4A) when considering high-confidence known coupling data and suggested a threshold of LogRAi ≥ -1.0 for defining true couplings.   The score associated to this interaction has a LogRAi ≥ -1.0.

ADRA1D (Alpha-1D adrenergic receptor) up-regulates the activity of [this protein] by binding.
  Evidence (PMID 31160049; Homo sapiens; GPCR-Ga dataset): Here we systematically quantified ligand-induced interactions between 148 GPCRs and all 11 unique G alpha subunit C-termini. For each receptor, we probed chimeric G alpha subunit activation via a transforming growth factor-alpha (TGF alpha) shedding response in HEK293 cells lacking endogenous Gq/11- and G12/13- signaling.   We defined positive coupling if any member of the subfamily scored LogRAi ≥ -1 and negative coupling if all of the members scored LogRAi < -1 (Figure 3A-B). ROC analysis gives AUC = 0.78 (Figure S4A) when considering high-confidence known coupling data and suggested a threshold of LogRAi ≥ -1.0 for defining true couplings.   The score associated to this interaction has a LogRAi ≥ -1.0.

ADRA2A (Alpha-2A adrenergic receptor) up-regulates the activity of [this protein] by binding.
  Evidence (PMID 35302493; Homo sapiens, HEK-293A cell; Subtype(s): G14; Source: Bouvier; Cell line: HEK293T (Bouvier); % of 1' G protein subtype (GproteinDb merged): 49%): This study describes the development and validation of a genetically encoded ebBRET-based biosensor platform allowing live-cell mapping of GPCR-G protein coupling preferences covering 12 heterotrimeric G proteins. Profiling of 100 therapeutically relevant human GPCRs resulted in 1500 pathway-specific concentration-response curves and revealed a great diversity of coupling profiles ranging from exquisite selectivity to broad promiscuity.In our dataset, which is the first using unmodified GPCRs and Gα proteins (except for Gs), 29% of the receptors coupled to only one family, whereas others displayed more promiscuity by coupling to 2, 3, or 4 families (36%, 25%, and 10%, respectively).

ADRB1 (Beta-1 adrenergic receptor) up-regulates the activity of [this protein] by binding.
  Evidence (PMID 31160049; Homo sapiens, HEK-293A cell; GPCR-Ga dataset): Here we systematically quantified ligand-induced interactions between 148 GPCRs and all 11 unique G alpha subunit C-termini. For each receptor, we probed chimeric G alpha subunit activation via a transforming growth factor-alpha (TGF alpha) shedding response in HEK293 cells lacking endogenous Gq/11- and G12/13- signaling.   We defined positive coupling if any member of the subfamily scored LogRAi ≥ -1 and negative coupling if all of the members scored LogRAi < -1 (Figure 3A-B). ROC analysis gives AUC = 0.78 (Figure S4A) when considering high-confidence known coupling data and suggested a threshold of LogRAi ≥ -1.0 for defining true couplings.   The score associated to this interaction has a LogRAi ≥ -1.0.
  Evidence (PMID 35302493; Homo sapiens, HEK-293A cell; Subtype(s): G14; Source: Bouvier; Cell line: HEK293T (Bouvier); % of 1' G protein subtype (GproteinDb merged): 56%): This study describes the development and validation of a genetically encoded ebBRET-based biosensor platform allowing live-cell mapping of GPCR-G protein coupling preferences covering 12 heterotrimeric G proteins. Profiling of 100 therapeutically relevant human GPCRs resulted in 1500 pathway-specific concentration-response curves and revealed a great diversity of coupling profiles ranging from exquisite selectivity to broad promiscuity.In our dataset, which is the first using unmodified GPCRs and Gα proteins (except for Gs), 29% of the receptors coupled to only one family, whereas others displayed more promiscuity by coupling to 2, 3, or 4 families (36%, 25%, and 10%, respectively).

ADRB2 (Beta-2 adrenergic receptor) up-regulates the activity of [this protein] by binding.
  Evidence (PMID 31160049; Homo sapiens; GPCR-Ga dataset): Here we systematically quantified ligand-induced interactions between 148 GPCRs and all 11 unique G alpha subunit C-termini. For each receptor, we probed chimeric G alpha subunit activation via a transforming growth factor-alpha (TGF alpha) shedding response in HEK293 cells lacking endogenous Gq/11- and G12/13- signaling.   We defined positive coupling if any member of the subfamily scored LogRAi ≥ -1 and negative coupling if all of the members scored LogRAi < -1 (Figure 3A-B). ROC analysis gives AUC = 0.78 (Figure S4A) when considering high-confidence known coupling data and suggested a threshold of LogRAi ≥ -1.0 for defining true couplings.   The score associated to this interaction has a LogRAi ≥ -1.0.

AGTR1 (Type-1 angiotensin II receptor) up-regulates the activity of [this protein] by binding.
  Evidence (PMID 31160049; Homo sapiens, HEK-293A cell; GPCR-Ga dataset): Here we systematically quantified ligand-induced interactions between 148 GPCRs and all 11 unique G alpha subunit C-termini. For each receptor, we probed chimeric G alpha subunit activation via a transforming growth factor-alpha (TGF alpha) shedding response in HEK293 cells lacking endogenous Gq/11- and G12/13- signaling.   We defined positive coupling if any member of the subfamily scored LogRAi ≥ -1 and negative coupling if all of the members scored LogRAi < -1 (Figure 3A-B). ROC analysis gives AUC = 0.78 (Figure S4A) when considering high-confidence known coupling data and suggested a threshold of LogRAi ≥ -1.0 for defining true couplings.   The score associated to this interaction has a LogRAi ≥ -1.0.
  Evidence (PMID 35302493; Homo sapiens, HEK-293A cell; Subtype(s): G14; Source: Bouvier; Cell line: HEK293T (Bouvier); % of 1' G protein subtype (GproteinDb merged): 91%): This study describes the development and validation of a genetically encoded ebBRET-based biosensor platform allowing live-cell mapping of GPCR-G protein coupling preferences covering 12 heterotrimeric G proteins. Profiling of 100 therapeutically relevant human GPCRs resulted in 1500 pathway-specific concentration-response curves and revealed a great diversity of coupling profiles ranging from exquisite selectivity to broad promiscuity.In our dataset, which is the first using unmodified GPCRs and Gα proteins (except for Gs), 29% of the receptors coupled to only one family, whereas others displayed more promiscuity by coupling to 2, 3, or 4 families (36%, 25%, and 10%, respectively).

APLNR (Apelin receptor) up-regulates the activity of [this protein] by binding.
  Evidence (PMID 31160049; Homo sapiens, HEK-293A cell; GPCR-Ga dataset): Here we systematically quantified ligand-induced interactions between 148 GPCRs and all 11 unique G alpha subunit C-termini. For each receptor, we probed chimeric G alpha subunit activation via a transforming growth factor-alpha (TGF alpha) shedding response in HEK293 cells lacking endogenous Gq/11- and G12/13- signaling.   We defined positive coupling if any member of the subfamily scored LogRAi ≥ -1 and negative coupling if all of the members scored LogRAi < -1 (Figure 3A-B). ROC analysis gives AUC = 0.78 (Figure S4A) when considering high-confidence known coupling data and suggested a threshold of LogRAi ≥ -1.0 for defining true couplings.   The score associated to this interaction has a LogRAi ≥ -1.0.

AVPR1A (Vasopressin V1a receptor) up-regulates the activity of [this protein] by binding.
  Evidence (PMID 35302493; Homo sapiens, HEK-293A cell; Subtype(s): G14; Source: Bouvier; Cell line: HEK293T (Bouvier); % of 1' G protein subtype (GproteinDb merged): 93%): This study describes the development and validation of a genetically encoded ebBRET-based biosensor platform allowing live-cell mapping of GPCR-G protein coupling preferences covering 12 heterotrimeric G proteins. Profiling of 100 therapeutically relevant human GPCRs resulted in 1500 pathway-specific concentration-response curves and revealed a great diversity of coupling profiles ranging from exquisite selectivity to broad promiscuity.In our dataset, which is the first using unmodified GPCRs and Gα proteins (except for Gs), 29% of the receptors coupled to only one family, whereas others displayed more promiscuity by coupling to 2, 3, or 4 families (36%, 25%, and 10%, respectively).

BDKRB1 (B1 bradykinin receptor) up-regulates the activity of [this protein] by binding.
  Evidence (PMID 31160049; Homo sapiens, HEK-293A cell; GPCR-Ga dataset): Here we systematically quantified ligand-induced interactions between 148 GPCRs and all 11 unique G alpha subunit C-termini. For each receptor, we probed chimeric G alpha subunit activation via a transforming growth factor-alpha (TGF alpha) shedding response in HEK293 cells lacking endogenous Gq/11- and G12/13- signaling.   We defined positive coupling if any member of the subfamily scored LogRAi ≥ -1 and negative coupling if all of the members scored LogRAi < -1 (Figure 3A-B). ROC analysis gives AUC = 0.78 (Figure S4A) when considering high-confidence known coupling data and suggested a threshold of LogRAi ≥ -1.0 for defining true couplings.   The score associated to this interaction has a LogRAi ≥ -1.0.
  Evidence (PMID 35302493; Homo sapiens, HEK-293A cell; Subtype(s): G14; Source: Bouvier; Cell line: HEK293T (Bouvier); % of 1' G protein subtype (GproteinDb merged): 95%): This study describes the development and validation of a genetically encoded ebBRET-based biosensor platform allowing live-cell mapping of GPCR-G protein coupling preferences covering 12 heterotrimeric G proteins. Profiling of 100 therapeutically relevant human GPCRs resulted in 1500 pathway-specific concentration-response curves and revealed a great diversity of coupling profiles ranging from exquisite selectivity to broad promiscuity.In our dataset, which is the first using unmodified GPCRs and Gα proteins (except for Gs), 29% of the receptors coupled to only one family, whereas others displayed more promiscuity by coupling to 2, 3, or 4 families (36%, 25%, and 10%, respectively).

BDKRB2 (B2 bradykinin receptor) up-regulates the activity of [this protein] by binding.
  Evidence (PMID 31160049; Homo sapiens, HEK-293A cell; GPCR-Ga dataset): Here we systematically quantified ligand-induced interactions between 148 GPCRs and all 11 unique G alpha subunit C-termini. For each receptor, we probed chimeric G alpha subunit activation via a transforming growth factor-alpha (TGF alpha) shedding response in HEK293 cells lacking endogenous Gq/11- and G12/13- signaling.   We defined positive coupling if any member of the subfamily scored LogRAi ≥ -1 and negative coupling if all of the members scored LogRAi < -1 (Figure 3A-B). ROC analysis gives AUC = 0.78 (Figure S4A) when considering high-confidence known coupling data and suggested a threshold of LogRAi ≥ -1.0 for defining true couplings.   The score associated to this interaction has a LogRAi ≥ -1.0.
  Evidence (PMID 35302493; Homo sapiens, HEK-293A cell; Subtype(s): G14; Source: Bouvier; Cell line: HEK293T (Bouvier); % of 1' G protein subtype (GproteinDb merged): 100%): This study describes the development and validation of a genetically encoded ebBRET-based biosensor platform allowing live-cell mapping of GPCR-G protein coupling preferences covering 12 heterotrimeric G proteins. Profiling of 100 therapeutically relevant human GPCRs resulted in 1500 pathway-specific concentration-response curves and revealed a great diversity of coupling profiles ranging from exquisite selectivity to broad promiscuity.In our dataset, which is the first using unmodified GPCRs and Gα proteins (except for Gs), 29% of the receptors coupled to only one family, whereas others displayed more promiscuity by coupling to 2, 3, or 4 families (36%, 25%, and 10%, respectively).

CALCR (Calcitonin receptor) up-regulates the activity of [this protein] by binding.
  Evidence (PMID 35302493; Homo sapiens, HEK-293A cell; Subtype(s): G14; Source: Bouvier; Cell line: HEK293T (Bouvier); % of 1' G protein subtype (GproteinDb merged): 67%): This study describes the development and validation of a genetically encoded ebBRET-based biosensor platform allowing live-cell mapping of GPCR-G protein coupling preferences covering 12 heterotrimeric G proteins. Profiling of 100 therapeutically relevant human GPCRs resulted in 1500 pathway-specific concentration-response curves and revealed a great diversity of coupling profiles ranging from exquisite selectivity to broad promiscuity.In our dataset, which is the first using unmodified GPCRs and Gα proteins (except for Gs), 29% of the receptors coupled to only one family, whereas others displayed more promiscuity by coupling to 2, 3, or 4 families (36%, 25%, and 10%, respectively).

CCKAR (Cholecystokinin receptor type A) up-regulates the activity of [this protein] by binding.
  Evidence (PMID 31160049; Homo sapiens, HEK-293A cell; GPCR-Ga dataset): Here we systematically quantified ligand-induced interactions between 148 GPCRs and all 11 unique G alpha subunit C-termini. For each receptor, we probed chimeric G alpha subunit activation via a transforming growth factor-alpha (TGF alpha) shedding response in HEK293 cells lacking endogenous Gq/11- and G12/13- signaling.   We defined positive coupling if any member of the subfamily scored LogRAi ≥ -1 and negative coupling if all of the members scored LogRAi < -1 (Figure 3A-B). ROC analysis gives AUC = 0.78 (Figure S4A) when considering high-confidence known coupling data and suggested a threshold of LogRAi ≥ -1.0 for defining true couplings.   The score associated to this interaction has a LogRAi ≥ -1.0.
  Evidence (PMID 35302493; Homo sapiens, HEK-293A cell; Subtype(s): G14; Source: Bouvier; Cell line: HEK293T (Bouvier); % of 1' G protein subtype (GproteinDb merged): 99%): This study describes the development and validation of a genetically encoded ebBRET-based biosensor platform allowing live-cell mapping of GPCR-G protein coupling preferences covering 12 heterotrimeric G proteins. Profiling of 100 therapeutically relevant human GPCRs resulted in 1500 pathway-specific concentration-response curves and revealed a great diversity of coupling profiles ranging from exquisite selectivity to broad promiscuity.In our dataset, which is the first using unmodified GPCRs and Gα proteins (except for Gs), 29% of the receptors coupled to only one family, whereas others displayed more promiscuity by coupling to 2, 3, or 4 families (36%, 25%, and 10%, respectively).

CCKBR (Gastrin/cholecystokinin type B receptor) up-regulates the activity of [this protein] by binding.
  Evidence (PMID 31160049; Homo sapiens, HEK-293A cell; GPCR-Ga dataset): Here we systematically quantified ligand-induced interactions between 148 GPCRs and all 11 unique G alpha subunit C-termini. For each receptor, we probed chimeric G alpha subunit activation via a transforming growth factor-alpha (TGF alpha) shedding response in HEK293 cells lacking endogenous Gq/11- and G12/13- signaling.   We defined positive coupling if any member of the subfamily scored LogRAi ≥ -1 and negative coupling if all of the members scored LogRAi < -1 (Figure 3A-B). ROC analysis gives AUC = 0.78 (Figure S4A) when considering high-confidence known coupling data and suggested a threshold of LogRAi ≥ -1.0 for defining true couplings.   The score associated to this interaction has a LogRAi ≥ -1.0.

CHRM1 (Muscarinic acetylcholine receptor M1) up-regulates the activity of [this protein] by binding.
  Evidence (PMID 31160049; Homo sapiens, HEK-293A cell; GPCR-Ga dataset): Here we systematically quantified ligand-induced interactions between 148 GPCRs and all 11 unique G alpha subunit C-termini. For each receptor, we probed chimeric G alpha subunit activation via a transforming growth factor-alpha (TGF alpha) shedding response in HEK293 cells lacking endogenous Gq/11- and G12/13- signaling.   We defined positive coupling if any member of the subfamily scored LogRAi ≥ -1 and negative coupling if all of the members scored LogRAi < -1 (Figure 3A-B). ROC analysis gives AUC = 0.78 (Figure S4A) when considering high-confidence known coupling data and suggested a threshold of LogRAi ≥ -1.0 for defining true couplings.   The score associated to this interaction has a LogRAi ≥ -1.0.
  Evidence (PMID 35302493; Homo sapiens, HEK-293A cell; Subtype(s): G14; Source: Bouvier; Cell line: HEK293T (Bouvier); % of 1' G protein subtype (GproteinDb merged): 98%): This study describes the development and validation of a genetically encoded ebBRET-based biosensor platform allowing live-cell mapping of GPCR-G protein coupling preferences covering 12 heterotrimeric G proteins. Profiling of 100 therapeutically relevant human GPCRs resulted in 1500 pathway-specific concentration-response curves and revealed a great diversity of coupling profiles ranging from exquisite selectivity to broad promiscuity.In our dataset, which is the first using unmodified GPCRs and Gα proteins (except for Gs), 29% of the receptors coupled to only one family, whereas others displayed more promiscuity by coupling to 2, 3, or 4 families (36%, 25%, and 10%, respectively).

CHRM2 (Muscarinic acetylcholine receptor M2) up-regulates the activity of [this protein] by binding.
  Evidence (PMID 35302493; Homo sapiens, HEK-293A cell; Subtype(s): G14; Source: Bouvier; Cell line: HEK293T (Bouvier); % of 1' G protein subtype (GproteinDb merged): 52%): This study describes the development and validation of a genetically encoded ebBRET-based biosensor platform allowing live-cell mapping of GPCR-G protein coupling preferences covering 12 heterotrimeric G proteins. Profiling of 100 therapeutically relevant human GPCRs resulted in 1500 pathway-specific concentration-response curves and revealed a great diversity of coupling profiles ranging from exquisite selectivity to broad promiscuity.In our dataset, which is the first using unmodified GPCRs and Gα proteins (except for Gs), 29% of the receptors coupled to only one family, whereas others displayed more promiscuity by coupling to 2, 3, or 4 families (36%, 25%, and 10%, respectively).

CHRM3 (Muscarinic acetylcholine receptor M3) up-regulates the activity of [this protein] by binding.
  Evidence (PMID 31160049; Homo sapiens, HEK-293A cell; GPCR-Ga dataset): Here we systematically quantified ligand-induced interactions between 148 GPCRs and all 11 unique G alpha subunit C-termini. For each receptor, we probed chimeric G alpha subunit activation via a transforming growth factor-alpha (TGF alpha) shedding response in HEK293 cells lacking endogenous Gq/11- and G12/13- signaling.   We defined positive coupling if any member of the subfamily scored LogRAi ≥ -1 and negative coupling if all of the members scored LogRAi < -1 (Figure 3A-B). ROC analysis gives AUC = 0.78 (Figure S4A) when considering high-confidence known coupling data and suggested a threshold of LogRAi ≥ -1.0 for defining true couplings.   The score associated to this interaction has a LogRAi ≥ -1.0.
  Evidence (PMID 35302493; Homo sapiens, HEK-293A cell; Subtype(s): G14; Source: Bouvier; Cell line: HEK293T (Bouvier); % of 1' G protein subtype (GproteinDb merged): 97%): This study describes the development and validation of a genetically encoded ebBRET-based biosensor platform allowing live-cell mapping of GPCR-G protein coupling preferences covering 12 heterotrimeric G proteins. Profiling of 100 therapeutically relevant human GPCRs resulted in 1500 pathway-specific concentration-response curves and revealed a great diversity of coupling profiles ranging from exquisite selectivity to broad promiscuity.In our dataset, which is the first using unmodified GPCRs and Gα proteins (except for Gs), 29% of the receptors coupled to only one family, whereas others displayed more promiscuity by coupling to 2, 3, or 4 families (36%, 25%, and 10%, respectively).

CHRM4 (Muscarinic acetylcholine receptor M4) up-regulates the activity of [this protein] by binding.
  Evidence (PMID 35302493; Homo sapiens, HEK-293A cell; Subtype(s): G14; Source: Bouvier; Cell line: HEK293T (Bouvier); % of 1' G protein subtype (GproteinDb merged): 56%): This study describes the development and validation of a genetically encoded ebBRET-based biosensor platform allowing live-cell mapping of GPCR-G protein coupling preferences covering 12 heterotrimeric G proteins. Profiling of 100 therapeutically relevant human GPCRs resulted in 1500 pathway-specific concentration-response curves and revealed a great diversity of coupling profiles ranging from exquisite selectivity to broad promiscuity.In our dataset, which is the first using unmodified GPCRs and Gα proteins (except for Gs), 29% of the receptors coupled to only one family, whereas others displayed more promiscuity by coupling to 2, 3, or 4 families (36%, 25%, and 10%, respectively).

CHRM5 (Muscarinic acetylcholine receptor M5) up-regulates the activity of [this protein] by binding.
  Evidence (PMID 31160049; Homo sapiens; GPCR-Ga dataset): Here we systematically quantified ligand-induced interactions between 148 GPCRs and all 11 unique G alpha subunit C-termini. For each receptor, we probed chimeric G alpha subunit activation via a transforming growth factor-alpha (TGF alpha) shedding response in HEK293 cells lacking endogenous Gq/11- and G12/13- signaling.   We defined positive coupling if any member of the subfamily scored LogRAi ≥ -1 and negative coupling if all of the members scored LogRAi < -1 (Figure 3A-B). ROC analysis gives AUC = 0.78 (Figure S4A) when considering high-confidence known coupling data and suggested a threshold of LogRAi ≥ -1.0 for defining true couplings.   The score associated to this interaction has a LogRAi ≥ -1.0.

CNR1 (Cannabinoid receptor 1) up-regulates the activity of [this protein] by binding.
  Evidence (PMID 31160049; Homo sapiens, HEK-293A cell; GPCR-Ga dataset): Here we systematically quantified ligand-induced interactions between 148 GPCRs and all 11 unique G alpha subunit C-termini. For each receptor, we probed chimeric G alpha subunit activation via a transforming growth factor-alpha (TGF alpha) shedding response in HEK293 cells lacking endogenous Gq/11- and G12/13- signaling.   We defined positive coupling if any member of the subfamily scored LogRAi ≥ -1 and negative coupling if all of the members scored LogRAi < -1 (Figure 3A-B). ROC analysis gives AUC = 0.78 (Figure S4A) when considering high-confidence known coupling data and suggested a threshold of LogRAi ≥ -1.0 for defining true couplings.   The score associated to this interaction has a LogRAi ≥ -1.0.

CYSLTR1 (Cysteinyl leukotriene receptor 1) up-regulates the activity of [this protein] by binding.
  Evidence (PMID 31160049; Homo sapiens, HEK-293A cell; GPCR-Ga dataset): Here we systematically quantified ligand-induced interactions between 148 GPCRs and all 11 unique G alpha subunit C-termini. For each receptor, we probed chimeric G alpha subunit activation via a transforming growth factor-alpha (TGF alpha) shedding response in HEK293 cells lacking endogenous Gq/11- and G12/13- signaling.   We defined positive coupling if any member of the subfamily scored LogRAi ≥ -1 and negative coupling if all of the members scored LogRAi < -1 (Figure 3A-B). ROC analysis gives AUC = 0.78 (Figure S4A) when considering high-confidence known coupling data and suggested a threshold of LogRAi ≥ -1.0 for defining true couplings.   The score associated to this interaction has a LogRAi ≥ -1.0.
  Evidence (PMID 35302493; Homo sapiens, HEK-293A cell; Subtype(s): G14; Source: Bouvier; Cell line: HEK293T (Bouvier); % of 1' G protein subtype (GproteinDb merged): 80%): This study describes the development and validation of a genetically encoded ebBRET-based biosensor platform allowing live-cell mapping of GPCR-G protein coupling preferences covering 12 heterotrimeric G proteins. Profiling of 100 therapeutically relevant human GPCRs resulted in 1500 pathway-specific concentration-response curves and revealed a great diversity of coupling profiles ranging from exquisite selectivity to broad promiscuity.In our dataset, which is the first using unmodified GPCRs and Gα proteins (except for Gs), 29% of the receptors coupled to only one family, whereas others displayed more promiscuity by coupling to 2, 3, or 4 families (36%, 25%, and 10%, respectively).

CYSLTR2 (Cysteinyl leukotriene receptor 2) up-regulates the activity of [this protein] by binding.
  Evidence (PMID 31160049; Homo sapiens, HEK-293A cell; GPCR-Ga dataset): Here we systematically quantified ligand-induced interactions between 148 GPCRs and all 11 unique G alpha subunit C-termini. For each receptor, we probed chimeric G alpha subunit activation via a transforming growth factor-alpha (TGF alpha) shedding response in HEK293 cells lacking endogenous Gq/11- and G12/13- signaling.   We defined positive coupling if any member of the subfamily scored LogRAi ≥ -1 and negative coupling if all of the members scored LogRAi < -1 (Figure 3A-B). ROC analysis gives AUC = 0.78 (Figure S4A) when considering high-confidence known coupling data and suggested a threshold of LogRAi ≥ -1.0 for defining true couplings.   The score associated to this interaction has a LogRAi ≥ -1.0.
  Evidence (PMID 35302493; Homo sapiens, HEK-293A cell; Subtype(s): G14; Source: Bouvier; Cell line: HEK293T (Bouvier); % of 1' G protein subtype (GproteinDb merged): 94%): This study describes the development and validation of a genetically encoded ebBRET-based biosensor platform allowing live-cell mapping of GPCR-G protein coupling preferences covering 12 heterotrimeric G proteins. Profiling of 100 therapeutically relevant human GPCRs resulted in 1500 pathway-specific concentration-response curves and revealed a great diversity of coupling profiles ranging from exquisite selectivity to broad promiscuity.In our dataset, which is the first using unmodified GPCRs and Gα proteins (except for Gs), 29% of the receptors coupled to only one family, whereas others displayed more promiscuity by coupling to 2, 3, or 4 families (36%, 25%, and 10%, respectively).

DRD1 (Dopamine receptor D1) up-regulates the activity of [this protein] by binding.
  Evidence (PMID 31160049; Homo sapiens, HEK-293A cell; GPCR-Ga dataset): Here we systematically quantified ligand-induced interactions between 148 GPCRs and all 11 unique G alpha subunit C-termini. For each receptor, we probed chimeric G alpha subunit activation via a transforming growth factor-alpha (TGF alpha) shedding response in HEK293 cells lacking endogenous Gq/11- and G12/13- signaling.   We defined positive coupling if any member of the subfamily scored LogRAi ≥ -1 and negative coupling if all of the members scored LogRAi < -1 (Figure 3A-B). ROC analysis gives AUC = 0.78 (Figure S4A) when considering high-confidence known coupling data and suggested a threshold of LogRAi ≥ -1.0 for defining true couplings.   The score associated to this interaction has a LogRAi ≥ -1.0.

DRD5 (Dopamine receptor D5) up-regulates the activity of [this protein] by binding.
  Evidence (PMID 31160049; Homo sapiens, HEK-293A cell; GPCR-Ga dataset): Here we systematically quantified ligand-induced interactions between 148 GPCRs and all 11 unique G alpha subunit C-termini. For each receptor, we probed chimeric G alpha subunit activation via a transforming growth factor-alpha (TGF alpha) shedding response in HEK293 cells lacking endogenous Gq/11- and G12/13- signaling.   We defined positive coupling if any member of the subfamily scored LogRAi ≥ -1 and negative coupling if all of the members scored LogRAi < -1 (Figure 3A-B). ROC analysis gives AUC = 0.78 (Figure S4A) when considering high-confidence known coupling data and suggested a threshold of LogRAi ≥ -1.0 for defining true couplings.   The score associated to this interaction has a LogRAi ≥ -1.0.

EDNRA (Endothelin-1 receptor) up-regulates the activity of [this protein] by binding.
  Evidence (PMID 35302493; Homo sapiens, HEK-293A cell; Subtype(s): G14; Source: Bouvier; Cell line: HEK293T (Bouvier); % of 1' G protein subtype (GproteinDb merged): 93%): This study describes the development and validation of a genetically encoded ebBRET-based biosensor platform allowing live-cell mapping of GPCR-G protein coupling preferences covering 12 heterotrimeric G proteins. Profiling of 100 therapeutically relevant human GPCRs resulted in 1500 pathway-specific concentration-response curves and revealed a great diversity of coupling profiles ranging from exquisite selectivity to broad promiscuity.In our dataset, which is the first using unmodified GPCRs and Gα proteins (except for Gs), 29% of the receptors coupled to only one family, whereas others displayed more promiscuity by coupling to 2, 3, or 4 families (36%, 25%, and 10%, respectively).
  Evidence (PMID 31160049; Homo sapiens, HEK-293A cell; GPCR-Ga dataset): Here we systematically quantified ligand-induced interactions between 148 GPCRs and all 11 unique G alpha subunit C-termini. For each receptor, we probed chimeric G alpha subunit activation via a transforming growth factor-alpha (TGF alpha) shedding response in HEK293 cells lacking endogenous Gq/11- and G12/13- signaling.   We defined positive coupling if any member of the subfamily scored LogRAi ≥ -1 and negative coupling if all of the members scored LogRAi < -1 (Figure 3A-B). ROC analysis gives AUC = 0.78 (Figure S4A) when considering high-confidence known coupling data and suggested a threshold of LogRAi ≥ -1.0 for defining true couplings.   The score associated to this interaction has a LogRAi ≥ -1.0.

EDNRB (Endothelin receptor type B) up-regulates the activity of [this protein] by binding.
  Evidence (PMID 31160049; Homo sapiens; GPCR-Ga dataset): Here we systematically quantified ligand-induced interactions between 148 GPCRs and all 11 unique G alpha subunit C-termini. For each receptor, we probed chimeric G alpha subunit activation via a transforming growth factor-alpha (TGF alpha) shedding response in HEK293 cells lacking endogenous Gq/11- and G12/13- signaling.   We defined positive coupling if any member of the subfamily scored LogRAi ≥ -1 and negative coupling if all of the members scored LogRAi < -1 (Figure 3A-B). ROC analysis gives AUC = 0.78 (Figure S4A) when considering high-confidence known coupling data and suggested a threshold of LogRAi ≥ -1.0 for defining true couplings.   The score associated to this interaction has a LogRAi ≥ -1.0.

F2R (Proteinase-activated receptor 1) up-regulates the activity of [this protein] by binding.
  Evidence (PMID 31160049; Homo sapiens, HEK-293A cell; GPCR-Ga dataset): Here we systematically quantified ligand-induced interactions between 148 GPCRs and all 11 unique G alpha subunit C-termini. For each receptor, we probed chimeric G alpha subunit activation via a transforming growth factor-alpha (TGF alpha) shedding response in HEK293 cells lacking endogenous Gq/11- and G12/13- signaling.   We defined positive coupling if any member of the subfamily scored LogRAi ≥ -1 and negative coupling if all of the members scored LogRAi < -1 (Figure 3A-B). ROC analysis gives AUC = 0.78 (Figure S4A) when considering high-confidence known coupling data and suggested a threshold of LogRAi ≥ -1.0 for defining true couplings.   The score associated to this interaction has a LogRAi ≥ -1.0.
  Evidence (PMID 35302493; Homo sapiens, HEK-293A cell; Subtype(s): G14; Source: Bouvier; Cell line: HEK293T (Bouvier); % of 1' G protein subtype (GproteinDb merged): 81%): This study describes the development and validation of a genetically encoded ebBRET-based biosensor platform allowing live-cell mapping of GPCR-G protein coupling preferences covering 12 heterotrimeric G proteins. Profiling of 100 therapeutically relevant human GPCRs resulted in 1500 pathway-specific concentration-response curves and revealed a great diversity of coupling profiles ranging from exquisite selectivity to broad promiscuity.In our dataset, which is the first using unmodified GPCRs and Gα proteins (except for Gs), 29% of the receptors coupled to only one family, whereas others displayed more promiscuity by coupling to 2, 3, or 4 families (36%, 25%, and 10%, respectively).

F2RL1 (Proteinase-activated receptor 2) up-regulates the activity of [this protein] by binding.
  Evidence (PMID 31160049; Homo sapiens, HEK-293A cell; GPCR-Ga dataset): Here we systematically quantified ligand-induced interactions between 148 GPCRs and all 11 unique G alpha subunit C-termini. For each receptor, we probed chimeric G alpha subunit activation via a transforming growth factor-alpha (TGF alpha) shedding response in HEK293 cells lacking endogenous Gq/11- and G12/13- signaling.   We defined positive coupling if any member of the subfamily scored LogRAi ≥ -1 and negative coupling if all of the members scored LogRAi < -1 (Figure 3A-B). ROC analysis gives AUC = 0.78 (Figure S4A) when considering high-confidence known coupling data and suggested a threshold of LogRAi ≥ -1.0 for defining true couplings.   The score associated to this interaction has a LogRAi ≥ -1.0.
  Evidence (PMID 35302493; Homo sapiens, HEK-293A cell; Subtype(s): G14; Source: Bouvier; Cell line: HEK293T (Bouvier); % of 1' G protein subtype (GproteinDb merged): 77%): This study describes the development and validation of a genetically encoded ebBRET-based biosensor platform allowing live-cell mapping of GPCR-G protein coupling preferences covering 12 heterotrimeric G proteins. Profiling of 100 therapeutically relevant human GPCRs resulted in 1500 pathway-specific concentration-response curves and revealed a great diversity of coupling profiles ranging from exquisite selectivity to broad promiscuity.In our dataset, which is the first using unmodified GPCRs and Gα proteins (except for Gs), 29% of the receptors coupled to only one family, whereas others displayed more promiscuity by coupling to 2, 3, or 4 families (36%, 25%, and 10%, respectively).

F2RL2 (Proteinase-activated receptor 3) up-regulates the activity of [this protein] by binding.
  Evidence (PMID 31160049; Homo sapiens, HEK-293A cell; GPCR-Ga dataset): Here we systematically quantified ligand-induced interactions between 148 GPCRs and all 11 unique G alpha subunit C-termini. For each receptor, we probed chimeric G alpha subunit activation via a transforming growth factor-alpha (TGF alpha) shedding response in HEK293 cells lacking endogenous Gq/11- and G12/13- signaling.   We defined positive coupling if any member of the subfamily scored LogRAi ≥ -1 and negative coupling if all of the members scored LogRAi < -1 (Figure 3A-B). ROC analysis gives AUC = 0.78 (Figure S4A) when considering high-confidence known coupling data and suggested a threshold of LogRAi ≥ -1.0 for defining true couplings.   The score associated to this interaction has a LogRAi ≥ -1.0.

F2RL3 (Proteinase-activated receptor 4) up-regulates the activity of [this protein] by binding.
  Evidence (PMID 31160049; Homo sapiens, HEK-293A cell; GPCR-Ga dataset): Here we systematically quantified ligand-induced interactions between 148 GPCRs and all 11 unique G alpha subunit C-termini. For each receptor, we probed chimeric G alpha subunit activation via a transforming growth factor-alpha (TGF alpha) shedding response in HEK293 cells lacking endogenous Gq/11- and G12/13- signaling.   We defined positive coupling if any member of the subfamily scored LogRAi ≥ -1 and negative coupling if all of the members scored LogRAi < -1 (Figure 3A-B). ROC analysis gives AUC = 0.78 (Figure S4A) when considering high-confidence known coupling data and suggested a threshold of LogRAi ≥ -1.0 for defining true couplings.   The score associated to this interaction has a LogRAi ≥ -1.0.

Regulated entity: GNA14 (part 1 of 3)
Identifier: O95837
Protein name: Guanine nucleotide-binding protein subunit alpha-14